Glycolysis in Drosophila yakuba (Fruit fly)

Class: Carbohydrate degradation

Sub-pathway: D-glyceraldehyde 3-phosphate and glycerone phosphate from D-glucose
Step 2 of 4: Glucose-6-phosphate isomerase, gene Pgi, UniProt P52031, EC 5.3.1.9
  alpha-D-glucose 6-phosphate = beta-D-fructose 6-phosphate [RHEA:11816]
  Location: Cytoplasm

Sub-pathway: D-glyceraldehyde 3-phosphate from glycerone phosphate
Step 1 of 1: Triosephosphate isomerase, gene Tpi, UniProt O77458, EC 5.3.1.1
  D-glyceraldehyde 3-phosphate = dihydroxyacetone phosphate [RHEA:18585]
